RHEA:22304: fructose 5-dehydrogenase

Enzyme classification: EC 1.1.5.14, fructose 5-dehydrogenase
Equation: keto-D-fructose + a ubiquinone = 5-dehydro-D-fructose + a ubiquinol
Participants:
- keto-D-fructose: CHEBI:48095; formula C6H12O6, charge 0; SMILES O=C(CO)[C@@H](O)[C@H](O)[C@H](O)CO
- a ubiquinone: POLYMER:9565; formula C9H10O4(C5H8)n, charge (0)(0)n; polymer of CHEBI:16389
- 5-dehydro-D-fructose: CHEBI:17011; formula C6H10O6, charge 0; SMILES O=C(CO)[C@@H](O)[C@H](O)C(=O)CO
- a ubiquinol: POLYMER:9566; formula C9H12O4(C5H8)n, charge (0)(0)n; polymer of CHEBI:17976
Status: approved, chemically balanced.
Gene Ontology function: GO:0047904 fructose 5-dehydrogenase activity
Cross-references: MetaCyc FRUCTOSE-5-DEHYDROGENASE-RXN; KEGG R00873

Enzymes curated in Swiss-Prot (1 proteins, 1 organisms):
- Gluconobacter japonicus: fdhL, Fructose dehydrogenase large subunit (M1VMF7; experimental; PMID:23275508, PMID:7462161)

Literature: PMID:7462161, PMID:6059959, PMID:8436220, PMID:23275508
